Regulon: mntR regulon
Organism: Corynebacterium glutamicum ATCC 13032
Source: Abasy Atlas
Regulator gene: cg0741

Repressed targets (3):
- zupT (cg1623), zinc transporter ZupT: strong evidence
- cg0740, membrane protein: weak evidence
- mntR (cg0741), iron repressor protein: weak evidence
